AMP biosynthesis via de novo pathway in Drosophila pseudoobscura pseudoobscura (Fruit fly)

Class: Purine metabolism

Sub-pathway: AMP from IMP
Step 1 of 2: Adenylosuccinate synthetase, gene GA14431, UniProt Q299D3, EC 6.3.4.4
  IMP + L-aspartate + GTP = N(6)-(1,2-dicarboxyethyl)-AMP + GDP + phosphate + 2 H(+) [RHEA:15753]
  Cofactors: Mg(2+)
  Location: Cytoplasm
  Function: Plays an important role in the de novo pathway and in the salvage pathway of purine nucleotide biosynthesis. Catalyzes the first committed step in the biosynthesis of AMP from IMP (By similarity).
  Evidence for the pathway: by sequence model
